# Mannose-1-phosphate guanyltransferase beta (GMPPB, UniProt Q9Y5P6)

Organism: Homo sapiens
EC: 2.7.7.13

## Reactions catalysed
Guanosine triphosphate + D-Mannose 1-phosphate => Guanosine diphosphate mannose + Pyrophosphate
Guanosine triphosphate + D-Mannose 1-phosphate <=> Diphosphoric acid + Guanosine diphosphate mannose